As(III) (cpd25986) in ModelSEED biochemistry

formula As3O6, charge -3, mass 321.0; SMILES [O-][As]1O[As]([O-])O[As]([O-])O1; InChIKey JZJVCHSLYRUQIV-UHFFFAOYSA-N

Synonyms: 2,4,6-trihydroxy-1,3,5,2,4,6-trioxatriarsinane; As3H3O6; triarsenite

MetaCyc CPD-24331, CPD0-1119

Formed in:
- H+ [outside] + As(III) [inside] <=> H+ [inside] + As(III) [outside] (rxn29124)